Reaction: L-Ascorbate <-> L-Ascorbate (SABIO-RK)

Escherichia coli: enzyme. Source: The ascorbate transporter of Escherichia coli (PMID 12644495).
  - L-Ascorbate => L-Ascorbate; pH 7; concentration(L-Ascorbate) 1e-06 to 0.0003 M, Km(L-Ascorbate) 1.8e-05 M
  - L-Ascorbate => L-Ascorbate